WILLIGE_GA3-TREATMENT_GA1-ALLELE_UP
Arabidopsis thaliana, PlantGSEA

Induced by 100 ?M GA3 treatment (1 hour) in a ga1 allele (SALK_109115, Columbia ecotype) (Table 1 PubmedID:17416730)

Collection: Literature

Genes (28):
- ARF19 (auxin response factor 19)
- AT1G10120 (basic helix-loop-helix (bHLH) DNA-binding superfamily protein)
- AT1G76620 (Serine/Threonine-kinase, putative (Protein of unknown function, DUF547))
- AT1G78170 (E3 ubiquitin-protein ligase)
- AT2G34140 (Dof-type zinc finger DNA-binding family protein)
- AT3G07010 (Pectin lyase-like superfamily protein)
- AT3G14560 (uncharacterized protein)
- AT5G20790 (uncharacterized protein)
- AT5G65300 (uncharacterized protein)
- BGAL4 (beta-galactosidase 4)
- BIM1 (basic helix-loop-helix (bHLH) DNA-binding superfamily protein)
- BZIP61 (Basic-leucine zipper (bZIP) transcription factor family protein)
- DFL1 (Auxin-responsive GH3 family protein)
- EXPA1 (expansin A1)
- GAI (GRAS family transcription factor family protein)
- HBI1 (basic helix-loop-helix (bHLH) DNA-binding superfamily protein)
- IAA14 (indole-3-acetic acid inducible 14)
- IAA19 (indole-3-acetic acid inducible 19)
- IAA29 (indole-3-acetic acid inducible 29)
- LAC8 (laccase 8)
- LNG1 (longifolia1)
- LSH6 (LIGHT-DEPENDENT SHORT HYPOCOTYLS-like protein (DUF640))
- MYB30 (myb domain protein 30)
- MYB50 (myb domain protein 50)
- SIP1 (seed imbibition 1)
- TCP9 (TCP family transcription factor)
- ZFP5 (zinc finger protein 5)
- ZFP8 (zinc finger protein 8)
